Organism: Pelotomaculum thermopropionicum (strain DSM 13744 / JCM 10971 / SI)

Member: 7-cyano-7-deazaguanine synthase, gene queC (PTH_1402), UniProt A5D2E1, EC 6.3.4.20
  7-carboxy-7-carbaguanine + NH4(+) + 2 ATP => 7-cyano-7-carbaguanine + 2 AMP + 2 diphosphate + 2 H(+) [RHEA:27982]
  7-carboxy-7-carbaguanine + ATP + H(+) => 7-carboxyadenylyl-7-carbaguanine + diphosphate [RHEA:85175]
  7-carboxyadenylyl-7-carbaguanine + NH4(+) => 7-amido-7-carbaguanine + AMP + 2 H(+) [RHEA:85179]
  7-amido-7-carbaguanine + ATP => 7-iminomethyladenylyl-7-carbaguanine + diphosphate [RHEA:85183]
  7-iminomethyladenylyl-7-carbaguanine => 7-cyano-7-carbaguanine + AMP + H(+) [RHEA:85187]
  Cofactors: Zn(2+)
  Evidence for the pathway: by sequence model

Pathway: 7-cyano-7-deazaguanine biosynthesis (purine metabolism) in Pelotomaculum thermopropionicum (strain DSM 13744 / JCM 10971 / SI).
